Compound: Thiosulfuric acid
KEGG compound C05529

## Properties
- Formula: H2S2O3
- Exact mass: 113.9445
- Mol weight: 114.15

## Cross-references
- PubChem: 7872
- ChEBI: 5587
- PDB-CCD: THJ[PDBj]
- NIKKAJI: J221.613B
